hp26695 (BioModels MODEL2404260001): Thiamine metabolism
Organism: an unnamed organism
6 reactions and 5 genes.
The model assigns no subsystems; reactions are grouped by the KEGG pathway of their KEGG reaction, so a group may be only a fragment of its pathway.

reaction | equation | compartment | EC | gene rule | PMID
DXPS: 1-deoxy-D-xylulose 5-phosphate synthase | Glyceraldehyde 3-phosphate + H+ + Pyruvate → CO2 + 1-deoxy-D-xylulose 5-phosphate | cytosol | 2.2.1.7 | dxs | -
TMN: Thiaminase | H2O + Thiamin → 4-Amino-5-hydroxymethyl-2-methylpyrimidine + 4-Methyl-5-(2-hydroxyethyl)-thiazole | cytosol | 3.5.99.2 | HP1287 | -
HMPK1: Hydroxymethylpyrimidine kinase (ATP) | 4-Amino-5-hydroxymethyl-2-methylpyrimidine + ATP C10H12N5O13P3 → 4-Amino-2-methyl-5-phosphomethylpyrimidine + ADP C10H12N5O10P2 + H+ | cytosol | 2.7.1.49 | - | -
PMPK: Phosphomethylpyrimidine kinase | 4-Amino-2-methyl-5-phosphomethylpyrimidine + ATP C10H12N5O13P3 → 2-Methyl-4-amino-5-hydroxymethylpyrimidine diphosphate + ADP C10H12N5O10P2 | cytosol | 2.7.4.7 | thiD | -
TMPPP: Thiamine-phosphate diphosphorylase | 2-Methyl-4-amino-5-hydroxymethylpyrimidine diphosphate + 4-Methyl-5-(2-phosphoethyl)-thiazole + H+ → Thiamin monophosphate + Diphosphate | cytosol | 2.5.1.3 | thiE | -
HETZK: Hydroxyethylthiazole kinase | 4-Methyl-5-(2-hydroxyethyl)-thiazole + ATP C10H12N5O13P3 → 4-Methyl-5-(2-phosphoethyl)-thiazole + ADP C10H12N5O10P2 + H+ | cytosol | 2.7.1.50 | thiM | -

Genes: dxs, thiM, thiD, thiE, HP1287